Lipidomics and Redox Lipidomics Indicate Early Stage Alcohol‐Induced Liver Damage
Lipidomics and Redox Lipidomics Indicate Early Stage Alcohol‐Induced Liver Damage. Jeremy P. Koelmel, et al. Hepatol Commun. 2022 Mar;6(3):513-525. PMC8870008, F5

Lipid changes in mouse liver determined by LipidMatch Flow indicative of steatosis, oxidative damage, and inflammation in ethanol‐fed mice. PC is hydrolyzed by three phospholipase enzymes (D, C, and A2) at the plasma membrane. Phospholipase D results in the synthesis of phosphatidic acid and choline; phospholipase C results in DG and phosphatidylcholine head group, which is used in SM synthesis; and phospholipase A2 forms LPC and fatty acids. DG and LPC are involved in intracellular cellular signaling. DG can undergo acylation to form TG (leading to steatosis). TG undergoes further oxidation by ROS to form OxTG. C20 and C22 fatty acids are released from various sources, such as DGs, sphingolipids, and PEs. They can undergo oxidation, forming oxylipins and aldehydes. Oxylipins, such as eicosanoids, are then used in cellular signaling, such as in the inflammatory pathway. Aldehydes can cause cellular damage or undergo further reaction, such as carbonylation to form signaling molecules or dehydrogenation to form acetate.
